Kidins220 (MGI:MGI:1924730)
GO-CAM causal activity model. Organism: Mus musculus.

Annotated activities:
- Kidins220 acts causally upstream of or within in utero embryonic development [mutant phenotype: PMID 19449316]
- Kidins220 acts causally upstream of or within dendrite morphogenesis [mutant phenotype: PMID 19449316]